MNXR182062: quinone reductase

Reaction: menaquinol-13 (MNXM12232) + NADP(+) (MNXM5) = menaquinone-13 (MNXM19279) + H(+) (MNXM1) + NADPH (MNXM738702)
Mass and charge balanced.
EC numbers: 1.6.5.2 (NAD(P)H dehydrogenase (quinone))

The same reaction in each source database:
- ModelSEED rxn36822 (quinone reductase; DT-diaphorase; NAD(P)H dehydrogenase; NAD(P)H dehydrogenase (quinone); NAD(P)H menadione reductase; NAD(P)H-quinone dehydrogenase; NAD(P)H-quinone oxidoreductase; NAD(P)H2 dehydrogenase (quinone); NAD(P)H: (quinone-acceptor)oxidoreductase; NAD(P)H: menadione oxidoreductase; NAD(P)H:(quinone-acceptor) oxidoreductase; NAD(P)H:quinone oxidoreductase; NADH-menadione reductase; NQO1; NQOR-RXN.c.metaexp.CPD-12130_CPD-9721_NADP_NADPH; QR1; dehydrogenase, reduced nicotinamide adenine dinucleotide (phosphate, quinone); diaphorase; flavoprotein NAD(P)H-quinone reductase; menadione oxidoreductase; menadione reductase; naphthoquinone reductase; p-benzoquinone reductase; phylloquinone reductase; reduced NAD(P)H dehydrogenase; reduced nicotinamide-adenine dinucleotide (phosphate) dehydrogenase; viologen accepting pyridine nucleotide oxidoreductase; vitamin K reductase; vitamin-K reductase): NADPH + H+ + MK-13 = NADP + MKH2-13
- ModelSEED rxn36900 (quinone reductase; DT-diaphorase; NAD(P)H dehydrogenase; NAD(P)H dehydrogenase (quinone); NAD(P)H menadione reductase; NAD(P)H-quinone dehydrogenase; NAD(P)H-quinone oxidoreductase; NAD(P)H2 dehydrogenase (quinone); NAD(P)H: (quinone-acceptor)oxidoreductase; NAD(P)H: menadione oxidoreductase; NAD(P)H:(quinone-acceptor) oxidoreductase; NAD(P)H:quinone oxidoreductase; NADH-menadione reductase; NQO1; NQOR-RXN.d.metaexp.CPD-12130_CPD-9721_NADP_NADPH; QR1; dehydrogenase, reduced nicotinamide adenine dinucleotide (phosphate, quinone); diaphorase; flavoprotein NAD(P)H-quinone reductase; menadione oxidoreductase; menadione reductase; naphthoquinone reductase; p-benzoquinone reductase; phylloquinone reductase; reduced NAD(P)H dehydrogenase; reduced nicotinamide-adenine dinucleotide (phosphate) dehydrogenase; viologen accepting pyridine nucleotide oxidoreductase; vitamin K reductase; vitamin-K reductase): NADPH + H+ + MK-13 = NADP + MKH2-13
